MNXR112197: 2-alkylmalate hydroxymutase

Reaction: 2-Alkylmalic acid (MNXM6690) = 3-Alkylmalic acid (MNXM6785)
Not balanced or not checked.
Compounds:
- 2-Alkylmalic acid (MNXM6690; chebi:80994), C4H5O5*, charge 0, SMILES [*]C(O)(CC(=O)O)C(=O)O
- 3-Alkylmalic acid (MNXM6785; chebi:80995), C4H5O5*, charge 0, SMILES [*]C(C(=O)O)C(O)C(=O)O
EC numbers: 5.4.4.-

The same reaction in each source database:
- KEGG R08681 (2-alkylmalate hydroxymutase): 2-Alkylmalic acid <=> 3-Alkylmalic acid
- ModelSEED rxn14137 (2-alkylmalate hydroxymutase; R08681): 2-Alkylmalic acid = 3-Alkylmalic acid
